microRNA: hsa-miR-342-5p
Species: Homo sapiens
Database: DIANA-TarBase

Experimentally supported targets (80):
AAK1 ACP5 ACSL4 ACTB AFAP1 AKR1B1 AMMECR1L ARF1 B4GALT6 BRD4 CFL1 CHD4 CMIP DNAJB14 DRC11 DST EEF2 EIF4G1 ERCC5 FBXO46 FOXK1 GABARAPL1 GBF1 HDAC4 HIF1A
HIPK1 HLA-DPA1 HNRNPA1 HUWE1 ITGAL LAMP3 LRP1 LTBP4 MAGED1 MALT1 MCMBP MDK MEF2C MGST1 MKNK2 MRPL37 MRPL49 MT-ND2 NFE2L1 NT5DC2 NUP205 ORMDL3 PCNX1 PHLDA1 POLD2
PPM1A PPP2R2A PRPF8 PRRC2A PSMC1 SERPINH1 SIDT1 SMARCA4 SPEN SQSTM1 SRGAP1 TCERG1 TCP1 TNRC18 TOR1AIP1 TRAPPC3 TRIP6 TSC22D1 TUBA1B TXLNB U2AF2 UBAP2L UBASH3B UBE2L6 UBE2Q1
UBE2W WNK1 ZBTB38 ZKSCAN5 ZNF230
